Pathway: phospholipid metabolism
Organism: Campylobacter concisus (strain 13826)

Class: Lipid metabolism

Member: Phosphate acyltransferase, gene plsX (Ccon26_04070), UniProt A7ZC02, EC 2.3.1.274
  a fatty acyl-[ACP] + phosphate = an acyl phosphate + holo-[ACP] [RHEA:42292]
  Location: Cytoplasm
  Function: Catalyzes the reversible formation of acyl-phosphate (acyl-PO(4)) from acyl-[acyl-carrier-protein] (acyl-ACP). This enzyme utilizes acyl-ACP as fatty acyl donor, but not acyl-CoA.
  Evidence for the pathway: by sequence model
Member: Glycerol-3-phosphate acyltransferase, gene plsY (Ccon26_04020), UniProt A7ZBZ7, EC 2.3.1.275
  an acyl phosphate + sn-glycerol 3-phosphate = a 1-acyl-sn-glycero-3-phosphate + phosphate [RHEA:34075]
  Location: Cell inner membrane; Multi-pass membrane protein
  Evidence for the pathway: by sequence model
